Pathway figure: Proposal model for regulation of FMV in placental vasculature in response to exercise
Paper: Physiological mechanisms of vascular response induced by shear stress and effect of exercise in systemic and placental circulation. Iván Rodríguez, et al. Front Pharmacol. 2014;5:209. PMC4165280, FIGURE 1

Caption: Proposal model for regulation of FMV in placental vasculature in response to exercise. Moderate exercise during pregnancy could improve the placental vascular response to shear stress in a mechanism that involves mechano-transduction induced by extracellular signals by a complex mechanism that includes activity of voltage (Kv), ATP (KATP) and KCa, GPCRs, tyrosine-kinase receptors (TKRs) and VEGFR. Activation of this mechanism induces a signaling pathway that causes high phosphorylation (p-Ser1177) and activity in eNOS mediated by Ca2+/calmodulin (Ca2+/CAM) and protein kinase B (PKB/Akt). Decreased synthesis as well as reduced accumulation of ROS contributes to improve the bioavailability of NO. Activity of eNOS involves activity of hCAT-1, a protein co-expressed with cav-1 in caveolae (not shown), which is essential for NO synthesis. Diffusion of NO to smooth muscle cell (SMC) induces the activation of sGC and vascular smooth muscle relaxation.
